N-(4-(4-(2,3-dichlorophenyl)piperazin-1-yl)butyl)-4-(pyridin-2-yl)benzamide
organism not stated, Comparative Toxicogenomics Database, MeSH C545833

Interactions in context:
- N-(4-(4-(2,3-dichlorophenyl)piperazin-1-yl)butyl)-4-(pyridin-2-yl)benzamide binds to and results in increased activity of DRD3 protein (PMID 20456290)
